Glycolysis in Mesomycoplasma flocculare (Mycoplasma flocculare)

Class: Carbohydrate degradation

Sub-pathway: D-glyceraldehyde 3-phosphate from glycerone phosphate
Step 1 of 1: Triosephosphate isomerase, gene tpiA, UniProt P48779, EC 5.3.1.1
  D-glyceraldehyde 3-phosphate = dihydroxyacetone phosphate [RHEA:18585]
  Location: Cytoplasm
  Function: Involved in the gluconeogenesis. Catalyzes stereospecifically the conversion of dihydroxyacetone phosphate (DHAP) to D-glyceraldehyde-3-phosphate (G3P).
  Evidence for the pathway: by sequence model
